long-chain fatty acid adenylyltransferase FadD28
KEGG ortholog K12427
Symbol: fadD28
EC: 6.2.1.49

Functional classification:
  KEGG Orthology (KO) > Brite Hierarchies > Protein families: metabolism > Lipid biosynthesis proteins
  Enzymes > 6. Ligases > 6.2  Forming carbon-sulfur bonds > 6.2.1  Acid-thiol ligases > 6.2.1.49  long-chain fatty acid adenylyltransferase FadD28
  Lipid biosynthesis proteins > Acyl-CoA synthetase > Long/very long chain acyl-CoA synthetase

Genes in model organisms:
  Mycobacterium tuberculosis H37Rv: fadD28

Cross-references:
  COG: COG0318

References:
  Sirakova TD et al. Regulation of expression of mas and fadD28, two genes involved in production of dimycocerosyl phthiocerol, a virulence factor of Mycobacterium tuberculosis. J Bacteriol 184:6796-802 (2002) doi:10.1128/JB.184.24.6796-6802.2002
  Menendez-Bravo S et al. Expanding the chemical diversity of natural esters by engineering a polyketide-derived pathway into Escherichia coli. Metab Eng 24:97-106 (2014) doi:10.1016/j.ymben.2014.05.002
